MNXR159888: O-antigen group O:28ac polymerase yielding a long O antigen chain length (25 repeat units)

Reaction: Periplasmic O antigen group O:28ac polysaccharide with a long chain length (25 repeat units) + 24 undecaprenyl diphosphate = 25 Cytoplasmic O antigen group O:28ac repeat unit on undecaprenyl diphosphate carrier
Not balanced or not checked.

The same reaction in each source database:
- BiGG OA28acPL (O-antigen group O:28ac polymerase yielding a long O antigen chain length (25 repeat units)): 24 Undecaprenyl diphosphate + Periplasmic O antigen group O:28ac polysaccharide with a long chain length (25 repeat units) = 25 Cytoplasmic O antigen group O:28ac repeat unit on undecaprenyl diphosphate carrier
